Organism: Rhodococcus opacus (strain B4)

Member: Glucose-6-phosphate isomerase, gene pgi (ROP_56360), UniProt C1AWW0, EC 5.3.1.9
  alpha-D-glucose 6-phosphate = beta-D-fructose 6-phosphate [RHEA:11816]
  Location: Cytoplasm
  Function: Catalyzes the reversible isomerization of glucose-6-phosphate to fructose-6-phosphate.
  Evidence for the pathway: by sequence model

Pathway: gluconeogenesis (carbohydrate biosynthesis) in Rhodococcus opacus (strain B4).
